himeic acid A biosynthetic gene cluster (FunBGCs FBGC00117)

Organism: Aspergillus japonicus MF275
Core enzymes: PKS-NRPS

Genes, in cluster order
- himH (BBA91552.1; 342 aa, +): trans-acting enoylreductase HimH
- himG (BBA91553.1; 322 aa, -): 2OG-Fe(II)-dependent dioxygenase HimG
- himF (BBA91554.1; 331 aa, +): short-chain dehydrogenase/reductase HimF
- himE (BBA91555.1; 321 aa, -): transporter HimE
- himD (BBA91556.1; 598 aa, -): transcription factor HimD
- himA (BBA91557.1; 3970 aa, -): polyketide synthase-nonribosomal peptide synthetase HimA
- himC (BBA91558.1; 554 aa, +): cytochrome P450 monooxygenase HimC
- himB (BBA91559.1; 515 aa, +): transcription factor HimB

References: PMID 29314577, doi:10.1002/cbic.201700584